Automatic matches of the figure's words to Homo sapiens gene names (unchecked): PSC, NANOG, POU5F1, SOX2, MESP2, MESP1, NUCLEOLIN, KDR, PDGFRA, GATA4, CER1, DKK1, ISL1, NKX2-5, TBX5, FZD4, ACTC1, TNNT2, MYH6

Caption: Hypothetical model of the effect of iSN04 on the Wnt signaling pathway during myocardial differentiation of PSCs. The genes investigated in this study are shown. β, β-catenin; ant, antagonist; nc, non-canonical.
Paper: Myogenetic Oligodeoxynucleotide Induces Myocardial Differentiation of Murine Pluripotent Stem Cells. Mina Ishioka, et al. Int J Mol Sci. 2023 Sep;24(18):14380. PMC10532123, F6
Pathway figure: Myogenetic Oligodeoxynucleotide Induces Myocardial Differentiation of Murine Pluripotent Stem Cells
